Folic Acid
Danio rerio, Comparative Toxicogenomics Database, MeSH D005492

Interactions in context:
- Folic Acid inhibits the reaction [Ethanol results in decreased expression of ELAVL3 mRNA] (PMID 32369106)
- Folic Acid inhibits the reaction [Ethanol results in decreased expression of GATA1A mRNA] (PMID 32369106)
- Folic Acid inhibits the reaction [sodium arsenite results in decreased expression of GDF3 mRNA] (PMID 26537450)
- Folic Acid inhibits the reaction [Ethanol results in decreased expression of KDR mRNA] (PMID 32369106)
- Folic Acid inhibits the reaction [Ethanol results in decreased expression of MYB mRNA] (PMID 32369106)
- Folic Acid inhibits the reaction [Ethanol results in decreased expression of NEUROG1 mRNA] (PMID 32369106)
- Folic Acid inhibits the reaction [Methotrexate results in decreased expression of NPPA mRNA] (PMID 21215183)
- Folic Acid inhibits the reaction [Ethanol results in decreased expression of TBX1 mRNA] (PMID 32369106)
- Folic Acid inhibits the reaction [Methotrexate results in decreased expression of TBX5 mRNA] (PMID 21215183)
- Folic Acid inhibits the reaction [Ethanol results in decreased expression of TTN.2 mRNA] (PMID 32369106)

Effects on cell and tissue processes:
- Folic Acid inhibits the reaction [Ethanol results in increased apoptotic process], in Embryo, Nonmammalian (PMID 32369106)
- Folic Acid inhibits the reaction [Ethanol affects brain development], in Embryo, Nonmammalian (PMID 32369106)
- Folic Acid inhibits the reaction [Ethanol affects cranial skeletal system development], in Embryo, Nonmammalian, Cartilage (PMID 32369106)
- Folic Acid inhibits the reaction [Ethanol affects embryo development], in Embryo, Nonmammalian (PMID 32369106)
- Folic Acid inhibits the reaction [sodium arsenite affects embryo development], in Embryo, Nonmammalian (PMID 26537450)
- Folic Acid inhibits the reaction [[sodium arsenite affects embryo development] which results in decreased heart development], in Embryo, Nonmammalian, Heart Ventricles (PMID 26537450)
- Folic Acid inhibits the reaction [sodium arsenite results in decreased embryo development ending in birth or egg hatching], in Embryo, Nonmammalian (PMID 26537450)
- Folic Acid inhibits the reaction [sodium arsenite results in decreased erythrocyte differentiation], in Embryo, Nonmammalian (PMID 26537450)
- Folic Acid inhibits the reaction [Ethanol affects hemoglobin biosynthetic process], in Embryo, Nonmammalian, Erythrocytes (PMID 32369106)
- Folic Acid inhibits the reaction [sodium arsenite results in decreased neuron development], in Embryo, Nonmammalian, Brain (PMID 26537450)
- Folic Acid inhibits the reaction [Ethanol affects regulation of heart rate], in Embryo, Nonmammalian (PMID 32369106)
- Folic Acid inhibits the reaction [Ethanol affects somite development], in Embryo, Nonmammalian, Tail (PMID 32369106)
